Equation: selenite + A + H2O = selenate + AH2
Left side:
- selenite [selenite(2−)]: CHEBI:18212; formula O3Se, charge -2; SMILES O=[Se]([O-])[O-]
- A [hydrogen acceptor]: CHEBI:13193; formula R, charge 0; SMILES *
- H2O [water]: CHEBI:15377; formula H2O, charge 0; SMILES O
Right side:
- selenate: CHEBI:15075; formula O4Se, charge -2; SMILES O=[Se](=O)([O-])[O-]
- AH2 [hydrogen donor]: CHEBI:17499; formula H2R, charge 0; SMILES [H]*[H]
Reaction SMILES (left to right): O=[Se]([O-])[O-].*.[H]O[H]>>O=[Se](=O)([O-])[O-].[H]*[H]
Status: approved, chemically balanced.
General form of 2 reaction(s):
- selenite + a quinone + H2O = selenate + a quinol (RHEA:51636)
- selenite + 2 Fe(III)-[cytochrome c] + H2O = 2 Fe(II)-[cytochrome] + selenate + 2 H(+) (RHEA:80603)

Literature: PMID:1429454, PMID:10525169, PMID:12480890, PMID:9295321, PMID:10826693

Enzyme classification: EC 1.97.1.9, selenate reductase (cytochrome c)
Gene Ontology function: GO:0033797 selenate reductase activity
Cross-references: KEGG R07229
Rhea entry RHEA:14029.
